cornusiin E biosynthesis (MetaCyc pathway; reactions matched in BKMS-react)

1. 1,2,3,4,6-pentagalloylglucose + dioxygen = tellimagrandin II + H2O
   enzyme:  (EC 1.10.3)
   note: natural substrates
   ids: MetaCyc RXN-8719
2. tellimagrandin II + dioxygen = cornusiin E + H2O
   enzyme:  (EC 1.10.3)
   note: natural substrates
   ids: MetaCyc RXN-8720
Gene names in square brackets are Swiss-Prot proteins with that EC number.